# TnrA regulon

Organism: Bacillus clausii KSM-K16
Source: RegPrecise 3
Regulator type: Transcription factor
Regulation mode: repressor (activator)
Size: 61 genes in 15 operons
Method: comparative genomics reconstruction; positions are relative to the first gene's start codon

Regulated operons:
Operon arcD-pucH-ABC3731
  Site: TGTAAACAATCCTAACA at -173 (score 4.2)
  arcD (ABC3733): Arginine/ornithine antiporter ArcD
  pucH (ABC3732): Allantoinase (EC 3.5.2.5)
  ABC3731: Glutamyl-tRNA(Gln) amidotransferase subunit A
Operon glnQ-glnH-glnM-glnP
  Site: GGACAGCAATGATCACA at -8 (score 3.4)
  glnQ (ABC0770): Glutamine transport ATP-binding protein GlnQ (TC 3.A.1.3.2)
  glnH (ABC0771): Glutamine ABC transporter, periplasmic glutamine-binding protein (TC 3.A.1.3.2)
  glnM (ABC0772): Glutamine transport system permease protein GlnP (TC 3.A.1.3.2)
  glnP (ABC0773): Glutamine transport system permease protein GlnP (TC 3.A.1.3.2)
Operon nasF-nasD-nasE-nasB-nasC-nasA
  Site: TGTCACAAAATATTACA at -89 (score 5.2)
  nasF (ABC1620): Uroporphyrinogen-III methyltransferase (EC 2.1.1.107) / Uroporphyrinogen-III synthase (EC 4.2.1.75)
  nasD (ABC1621): Nitrite reductase [NAD(P)H] large subunit (EC 1.7.1.4)
  nasE (ABC1622): Nitrite reductase [NAD(P)H] small subunit (EC 1.7.1.4)
  nasB (ABC1623): Nitrite reductase [NAD(P)H] large subunit (EC 1.7.1.4)
  nasC (ABC1624): Assimilatory nitrate reductase large subunit (EC:1.7.99.4)
  nasA (ABC1625): Nitrate/nitrite transporter
Operon nrgA-ABC3927-dpo3
  Site: TGTTAGATATCCTGACA at -84 (score 5.2)
  nrgA (ABC3928): Ammonium transporter
  ABC3927: Predicted nucleotidyltransferase DUF294 family
  dpo3 (ABC3926): DNA polymerase III, epsilon subunit
Operon gsiC-gsiD-appD-appF
  Site: TGTCAGATTTTCTGACA at -139 (score 5.7)
  gsiC (ABC0565): Glutathione transport system permease
  gsiD (ABC0566): Glutathione transport system permease
  appD (ABC0567): Glutathione import ATP-binding protein
  appF (ABC0568): Glutathione import ATP-binding protein
Operon appD-appF-gsiA-gsiC-gsiD
  Site: TGTTAGAAAACATAACA at -135 (score 5.1)
  appD (ABC1238): Glutathione import ATP-binding protein
  appF (ABC1239): Glutathione import ATP-binding protein
  gsiA (ABC1240): Glutathione import ATP-binding protein
  gsiC (ABC1241): Glutathione transport system permease
  gsiD (ABC1242): Glutathione transport system permease
Operon ABC3095-oppD-oppF-appB-oppC-oppA
  Site: TGTTATATCTTCTTACA at -446 (score 5)
  ABC3095: Transcriptional regulator, Lrp/AsnC family
  oppD (ABC3094): Oligopeptide ABC transporter ATP-binding protein
  oppF (ABC3093): Oligopeptide ABC transporter ATP-binding protein
  appB (ABC3092): Oligopeptide ABC transporter (permease)
  oppC (ABC3091): Oligopeptide ABC transporter permease
  oppA (ABC3090): Oligopeptide ABC transporter substrate-binding protein
Operon appD-appF-appA-appB-appC
  Site: TGTGAGAAAATCTATTA at -111 (score 4.2)
  appD (ABC2416): Oligopeptide ABC transporter (ATP-binding protein)
  appF (ABC2415): oligopeptide ABC transporter (ATP-binding protein)
  appA (ABC2414): Oligopeptide ABC transporter (substrate-binding)
  appB (ABC2413): Oligopeptide ABC transporter (permease)
  appC (ABC2412): Oligopeptide ABC transporter (permease)
Operon appA-appB-ABC3659-appD-oppF-ABC3656-ABC3655-ABC3654-ABC3653
  Site: TGTAAGATTTCTTATCA at -558 (score 4.3)
  appA (ABC3661): Oligopeptide ABC transporter (oligopeptide-binding protein)
  appB (ABC3660): Oligopeptide ABC transporter (permease)
  ABC3659: Oligopeptide ABC transporter (permease)
  appD (ABC3658): Oligopeptide ABC transporter (ATP-binding protein)
  oppF (ABC3657): Oligopeptide ABC transporter (ATP-binding protein)
  ABC3656: Peptidase
  ABC3655: Sodium-dependent dicarboxylate transporter
  ABC3654: N-acyl-L-amino acid amidohydrolase (EC 3.5.1.14)
  ABC3653: N-acyl-L-amino acid amidohydrolase (EC 3.5.1.14)
Operon ABC4033-ABC4032
  Sites: CGTAAAGAAATGTAACA at -321 (score 4.1); TGTCAGAGAATCTGACA at -212 (score 5.2)
  ABC4033: Cytosine/purine/uracil/thiamine/allantoin permease family protein
  ABC4032: Cytosine deaminase (EC 3.5.4.1)
Operon ABC3747-ABC3746-ABC3745-pucA-pucB-pucC-pucD-pucE
  Sites: TGTGAAAAAACCTTACA at -270 (score 4.5); GGGGAGAAGATCTAACA at -141 (score 4)
  ABC3747: Nitrate/sulfonate/bicarbonate ABC transporter ATP-binding protein
  ABC3746: Nitrate/sulfonate/bicarbonate ABC transporter permease
  ABC3745: Nitrate/sulfonate/bicarbonate ABC transporter substrate-binding protein
  pucA (ABC3744): Xanthine dehydrogenase subunit A
  pucB (ABC3743): Xanthine dehydrogenase
  pucC (ABC3742): Xanthine dehydrogenase, FAD binding subunit (EC 1.17.1.4)
  pucD (ABC3741): Xanthine dehydrogenase, molybdenum binding subunit (EC 1.17.1.4)
  pucE (ABC3740): Xanthine dehydrogenase iron-sulfur subunit (EC 1.17.1.4)
Operon arcD-pucH-ABC3731
  Site: TGTAAACAATCCTAACA at -173 (score 4.2)
  arcD (ABC3733): Arginine/ornithine antiporter ArcD
  pucH (ABC3732): Allantoinase (EC 3.5.2.5)
  ABC3731: Glutamyl-tRNA(Gln) amidotransferase subunit A
Operon tnrA
  Sites: TGTTAGATTTTCTTACA at -99 (score 5.5); TGTGATATATTGTTACA at -57 (score 5)
  tnrA (ABC1760): Transcriptional regulator of nitrogen assimilation, MerR family
Operon yrbD
  Site: TGACAGAAAATCTTCCA at -181 (score 4.8)
  yrbD (ABC3708): Sodium/proton-dependent alanine transporter
Operon glnA2
  Site: TGTCAGATAATCTGACA at -103 (score 5.7)
  glnA2 (ABC3940): Glutamine synthetase type I (EC 6.3.1.2)

Biological process: Nitrogen assimilation
Effector: NrgB, ammonium uptake protein; NrgA, ammonium uptake protein; Feedback-inhibited GlnA, glutamine synthetase
Regulator family: MerR
Regulator locus tag: ABC1760
Regulog: TnrA - Bacillales
